Organism: Nostoc sp. PCC 7120
Source: CollecTF

Repressed targets (2):
- all4725: site TGATAATGGTTATCA at NC_003272.1:5633528-5633542, EMSA, Site directed mutagenesis, PMID 22389488
- all4723: site TGATAACGATTCTCA at NC_003272.1:5631111-5631125, EMSA, Site directed mutagenesis, PMID 22389488

Regulon: Zur regulon
Regulator gene: Q8YU81
